MNXR161657: Phospholipid: diacylglycerol acyltransferase (14:0/20:5(5Z,8Z,11Z,14Z,17Z)/18:3(6Z,9Z,12Z))

Reaction: 1,2-Diacyl-sn-glycerol(14:0/20:5(5Z,8Z,11Z,14Z,17Z)) + Phosphatidylethanolamine(20:5(5Z,8Z,11Z,14Z,17Z)/18:3(6Z,9Z,12Z)) = 1-20:5(5Z,8Z,11Z,14Z,17Z)-2-lysophosphatidylethanolamine + Triacylglycerol (14:0/20:5(5Z,8Z,11Z,14Z,17Z)/18:3(6Z,9Z,12Z))
Not balanced or not checked.

The same reaction in each source database:
- BiGG PLDAGAT_MYRS_EPA_GLNA_PE_15_c (Phospholipid: diacylglycerol acyltransferase (14:0/20:5(5Z,8Z,11Z,14Z,17Z)/18:3(6Z,9Z,12Z))): 1-20:5(5Z,8Z,11Z,14Z,17Z)-2-lysophosphatidylethanolamine + Triacylglycerol (14:0/20:5(5Z,8Z,11Z,14Z,17Z)/18:3(6Z,9Z,12Z)) = 1,2-Diacyl-sn-glycerol(14:0/20:5(5Z,8Z,11Z,14Z,17Z)) + Phosphatidylethanolamine(20:5(5Z,8Z,11Z,14Z,17Z)/18:3(6Z,9Z,12Z))
